Text mining of the figure suggests these Homo sapiens genes: BDNF, CNTF, NTF4, DLGAP1, LPAR1, NSF, BDH1, GAP43, CRMP1, VDAC1, DPYSL3, GAPDH, EIF2AK2, CPLX2, PPP3CA, STXBP1, RICTOR, PRKCG, ZDHHC8, FABP7, FABP5, ARHGEF7, NFIC, UQCRC2, CSRP1, MTOR, ATXN1, PTBP1, GSTM5

Caption: Visualization of a protein interaction network identified by Ingenuity Pathway Analysis as being altered by adolescent brain development (p score = 31). Proteins shown in red were up-regulated in the adult mPFC, proteins in green were up-regulated in the adolescent mPFC, and proteins in yellow indicate statistically significant interaction proteins identified by IPA network analysis. Solid lines indicate a direct interaction, and dashed lines indicate an indirect interaction mediated by additional, non-significant proteins. Asterisks denote proteins that were identified multiple times in the proteomic analysis that have been consolidated into a single point in the functional network. Focus molecule syntaxin binding protein 1 (STXBP1) is indicated in bold.
Paper: Comparison of the adolescent and adult mouse prefrontal cortex proteome. Abigail E. Agoglia, et al. PLoS One. 2017;12(6):e0178391. PMC5453624, Fig 5
Pathway figure: Comparison of the adolescent and adult mouse prefrontal cortex proteome
